Carbaryl
Pediculus humanus corporis, Comparative Toxicogenomics Database, MeSH D012721

Carbaryl results in decreased activity of protein:
- ACHE (PMID 11841371)
